EC 1.1.1.360: glucose/galactose 1-dehydrogenase (BRENDA)
Reaction: D-galactopyranose + NADP+ = D-galactono-1,5-lactone + NADPH + H+
Class: Oxidoreductases > Acting on the CH-OH group of donors > With NAD+ or NADP+ as acceptor
Synonyms: dual-specific glucose/galactose dehydrogenase, GdhA, GlcDH, glucose (galactose) dehydrogenase, glucose/galactose dehydrogenase, TvGlcD
BRENDA pathways: Entner Doudoroff pathway
KEGG pathways: Biosynthesis of secondary metabolites; Galactose metabolism; Microbial metabolism in diverse environments; Pentose phosphate pathway
MetaCyc pathways: Entner-Doudoroff pathway II (non-phosphorylative); Entner-Doudoroff pathway III (semi-phosphorylative)

Angelov, A.; Fuetterer, O.; Valerius, O.; Braus, G.H.; Liebl, W. Properties of the recombinant glucose/galactose dehydrogenase from the extreme thermoacidophile, Picrophilus torridus (2005), FEBS J., 272, 1054-1062.
Organisms: Picrophilus torridus, Picrophilus torridus DSM 9790
Protein: gdh2 (Q6L047) [Picrophilus torridus, Picrophilus torridus DSM 9790]
Reaction and mechanism: D-galactopyranose + NADP+ = D-galactono-1,5-lactone + NADPH + H+ ((2)) [Picrophilus torridus]; D-glucopyranose + NADP+ = D-glucono-1,5-lactone + NADPH + H+ ((1)) [Picrophilus torridus]
Substrates and products: D-galactose + NAD+ + H2O -> D-galactonate + NADH + 2 H+ (prefers NADP+ over NAD+. Approximately 20-fold higher activity with NADP+) [Picrophilus torridus, Picrophilus torridus DSM 9790]; D-galactose + NADP+ + H2O -> D-galactonate + NADPH + 2 H+ (74% of the activity with D-glucose + NADP+) [Picrophilus torridus, Picrophilus torridus DSM 9790]; D-glucose + NAD+ + H2O -> D-gluconate + NADH + 2 H+ (prefers NADP+ over NAD+. Approximately 20-fold higher activity with NADP+) [Picrophilus torridus, Picrophilus torridus DSM 9790]; D-glucose + NADP+ + H2O -> D-gluconate + NADPH + 2 H+ [Picrophilus torridus, Picrophilus torridus DSM 9790]; none of the C2 and C3 epimers of D-glucose or derivatives (D-mannose, D-allose, D-glucosamine, 2-deoxy-D-glucose, glucose-6-phosphate) and none of the aldopentoses (D-xylose, L-arabinose, D-ribose) tested shows activity above 2% both with NADP+ and NAD+ as cosubstrates [Picrophilus torridus, Picrophilus torridus DSM 9790]
Cofactors: NAD+ (prefers NADP+ over NAD+. Approximately 20-fold higher activity with NADP+) [Picrophilus torridus]; NADP+ (prefers NADP+ over NAD+. Approximately 20-fold higher activity with NADP+) [Picrophilus torridus]
Metals and ions: addition of 5 mM NaCl, MgCl2, MnCl2 or CaCl2 has no effect [Picrophilus torridus]; Zn2+ (the enzyme contains structurally important zinc, the enzyme also contains Zn2+ near the catalytic site. Addition of ZnCl2 to the assay buffer at up to 5 mM has no effect on activity) [Picrophilus torridus]
Inhibitors (-): acetone (20% (v/v), 40% loss of activity) [Picrophilus torridus]; ATP (inhibition displays Michaelis-Menten kinetics in a noncompetitive mode with respect to the cofactor NADP+) [Picrophilus torridus]; ethanol (20% (v/v), 20% loss of activity) [Picrophilus torridus]; methanol (20% (v/v), 30% loss of activity) [Picrophilus torridus]; EDTA added at up to 10 mm causes no loss of activity. Pyruvate, phosphoenolpyruvate, 3-phosphoglycerate, 2-phosphoglycerate, phosphate and diphosphate do not affect the activity when added to the standard assay at 5 or 20 mm [Picrophilus torridus]
Ki: 5.9 mM for ATP (pH 6.5, 55°C, at saturating glucose concentration (50 mM)) [Picrophilus torridus]
KM: for NAD+ (the precise determination of the Km for NAD+ is not possible, as it is impossible to reach saturation of the enzyme) [Picrophilus torridus]; 1.12 mM for NADP+ (pH 6.5, 55°C, cosubstrate: D-glucose) [Picrophilus torridus]; 4.5 mM for D-galactose (pH 6.5, 55°C, cosubstrate: NADP+) [Picrophilus torridus]; 10 mM for D-glucose (pH 6.5, 55°C, cosubstrate: NADP+) [Picrophilus torridus]
Specific activity: 252 µmol/min/mg (pH 6.5, 55°C, NADP+ (cosubstrate: D-glucose)) [Picrophilus torridus]
Function: physiological function (the enzyme is involved in glucose catabolism via a nonphosphorylated variant of the EntnerDoudoroff pathway) [Picrophilus torridus]
Subunits: tetramer (4 * 40462, calculated from sequence) [Picrophilus torridus]; tetramer (4 * 40500, SDS-PAGE) [Picrophilus torridus]
Molecular weight: 40462 Da (4 * 40462, calculated from sequence) [Picrophilus torridus]; 40500 Da (4 * 40500, SDS-PAGE) [Picrophilus torridus]; 160000 Da (gel filtration) [Picrophilus torridus]
pH optimum: 6.5 [Picrophilus torridus]
Temperature optimum: 55 °C (substrates: glucose + NADP+) [Picrophilus torridus]
Temperature range: 55-60 °C (55°C: optimum, 60°C: 88% of maximal activity) [Picrophilus torridus]
Thermal stability: Zn2+ improves thermal stability. EDTA completely abolishes the stabilizing effect of Zn2+ [Picrophilus torridus]; 65 °C (pH 6.5, without the addition of Zn2+, t1/2: 3 h) [Picrophilus torridus]; 70 °C (pH 6.5, without the addition of Zn2+, t1/2: 5 min. At 1 mM Zn2+ the enzyme is stable for 3 h) [Picrophilus torridus]
Organic solvents: Acetone (50% (v/v), no detectable loss of activity) [Picrophilus torridus]; Ethanol (50% (v/v), no detectable loss of activity) [Picrophilus torridus]; Methanol (50% (v/v), no detectable loss of activity) [Picrophilus torridus]
Cloning: expression in Escherichia coli [Picrophilus torridus]
Names used: dual-specific glucose/galactose dehydrogenase [Picrophilus torridus]; GdhA [Picrophilus torridus]; glucose (galactose) dehydrogenase [Picrophilus torridus]

Kanoh, Y.; Uehara, S.; Iwata, H.; Yoneda, K.; Ohshima, T.; Sakuraba, H. Structural insight into glucose dehydrogenase from the thermoacidophilic archaeon Thermoplasma volcanium (2014), Acta Crystallogr. Sect. D, 70, 1271-1280.
Organisms: Thermoplasma volcanium, Thermoplasma volcanium DSM 4299
Protein: gdh (Q979W2) [Thermoplasma volcanium, Thermoplasma volcanium DSM 4299]
Natural substrates and products: D-galactose + NADP+ -> ? (the activity towards D-galactose is 58% of that observed towards D-glucose) [Thermoplasma volcanium, Thermoplasma volcanium DSM 4299]; D-glucose + NADP+ -> D-gluconate + NADPH + H+ [Thermoplasma volcanium]
Substrates and products: D-galactopyranose + NADP+ -> D-galactono-1,5-lactone + NADPH + H+ (with NADP+ (2 mM) as the electron acceptor, the enzyme acts exclusively on D-glucose and D-galactose (100 mM substrate), and the activity towards D-galactose is 58% of that observed towards D-glucose. The activities with D-xylose, L-arabinose, D-ribose, D-fructose and D-mannose are all less than 4% of that with D-glucose) [Thermoplasma volcanium, Thermoplasma volcanium DSM 4299]; D-galactopyranose + NADP+ -> D-galactono-1,5-lactone + NADPH + H+ (with NADP+ as the electron acceptor, the enzyme acts exclusively on D-glucose and D-galactose, and the activity towards D-galactose is 58% of that observed towards D-glucose. The activities with D-xylose, L-arabinose, D-ribose, D-fructose and D-mannose are all less than 4% of that with D-glucose) [Thermoplasma volcanium, Thermoplasma volcanium DSM 4299]; D-glucopyranose + NADP+ -> D-glucono-1,5-lactone + NADPH + H+ (with NADP+ (2 mM) as the electron acceptor, the enzyme acts exclusively on D-glucose and D-galactose (100 mM substrate), and the activity towards D-galactose is 58% of that observed towards D-glucose. The activities with D-xylose, L-arabinose, D-ribose, D-fructose and D-mannose are all less than 4% of that with D-glucose) [Thermoplasma volcanium]; D-glucopyranose + NADP+ -> D-glucono-1,5-lactone + NADPH + H+ (with NADP+ as the electron acceptor, the enzyme acts exclusively on D-glucose and D-galactose, and the activity towards D-galactose is 58% of that observed towards D-glucose. The activities with D-xylose, L-arabinose, D-ribose, D-fructose and D-mannose are all less than 4% of that with D-glucose) [Thermoplasma volcanium]; the enzyme does not utilize aldopentoses such as D-xylose [Thermoplasma volcanium, Thermoplasma volcanium DSM 4299]; the enzyme does not utilize D-xylose , L-arabinose, D-ribose, D-fructose, and D-mannose as substrates [Thermoplasma volcanium, Thermoplasma volcanium DSM 4299]
Cofactors: NAD+ (the enzyme utilizes NAD+ as a cofactor with nearly the same substrate specificity as NADP, but the electron-acceptor activity of NAD+ (2 mM) is only 4% of that observed with NADP+ (at 100 mM D-glucose)) [Thermoplasma volcanium]; NADP+ (the electron-acceptor activity of NAD+ (2 mM) is only 4% of that observed with NADP+ (at 100 mM D-glucose)) [Thermoplasma volcanium]; NADP+ (the enzyme utilizes NAD+ as a cofactor with nearly the same substrate specificity as NADP, but the electron-acceptor activity of NAD+ (2 mM) is only 4% of that observed with NADP+ (at 100 mM D-glucose)) [Thermoplasma volcanium]
KM: 0.14 mM for NADP+ (pH 6.5, 55°C, wild-type enzyme) [Thermoplasma volcanium]; 0.14 mM for NADP+ (pH 6.5, 55°C, wild-type enzyme or mutant enzyme T277F) [Thermoplasma volcanium]; 0.14 mM for NADP+ (with D-glucose as cosubstrate, at pH 6.5 and 35°C) [Thermoplasma volcanium]; 7.1 mM for D-glucopyranose (pH 6.5, 55°C, wild-type enzyme) [Thermoplasma volcanium]; 7.1 mM for D-glucose (with NADP+ as cosubstrate, at pH 6.5 and 35°C) [Thermoplasma volcanium]; 8.7 mM for D-galactopyranose (pH 6.5, 55°C, wild-type enzyme) [Thermoplasma volcanium]; 8.7 mM for D-galactose (with NADP+ as cosubstrate, at pH 6.5 and 35°C) [Thermoplasma volcanium]
Specific activity: 58 µmol/min/mg (pH 6.5, 55°C, D-glucose oxidation, T277F mutant) [Thermoplasma volcanium]; 356 µmol/min/mg (pH 6.5, 55°C, D-glucose oxidation, V93N mutant) [Thermoplasma volcanium]; 356 µmol/min/mg (pH 6.5, 55°C, mutant enzyme V93N) [Thermoplasma volcanium]; 498 µmol/min/mg (pH 6.5, 55°C, D-glucose oxidation, wild-type enzyme) [Thermoplasma volcanium]; 498 µmol/min/mg (pH 6.5, 55°C, wild-type enzyme) [Thermoplasma volcanium]
Variants: D306N (enhancement of the activity towards D-xylose is not observed, mutation reduces the D-glucose oxidation activity) [Thermoplasma volcanium]; D306N (improvement of the reactivity towards D-xylose can not be achieved, while the mutations reduces the D-glucose oxidation activity) [Thermoplasma volcanium]; E156Q (enhancement of the activity towards D-xylose is not observed, mutation reduces the D-glucose oxidation activity) [Thermoplasma volcanium]; E156Q (improvement of the reactivity towards D-xylose can not be achieved, while the mutations reduces the D-glucose oxidation activity) [Thermoplasma volcanium]; E296H (enhancement of the activity towards D-xylose is not observed, mutation reduces the D-glucose oxidation activity) [Thermoplasma volcanium]; E296H (improvement of the reactivity towards D-xylose can not be achieved, while the mutations reduces the D-glucose oxidation activity) [Thermoplasma volcanium]; K159A (enhancement of the activity towards D-xylose is not observed, mutation reduces the D-glucose oxidation activity) [Thermoplasma volcanium]; K159A (improvement of the reactivity towards D-xylose can not be achieved, while the mutations reduces the D-glucose oxidation activity) [Thermoplasma volcanium]; K159A/N160D (enhancement of the activity towards D-xylose is not observed, mutation reduces the D-glucose oxidation activity) [Thermoplasma volcanium]; K159A/N160D (improvement of the reactivity towards D-xylose can not be achieved, while the mutations reduces the D-glucose oxidation activity) [Thermoplasma volcanium]; N160D (enhancement of the activity towards D-xylose is not observed, mutation reduces the D-glucose oxidation activity) [Thermoplasma volcanium]; N160D (improvement of the reactivity towards D-xylose can not be achieved, while the mutations reduces the D-glucose oxidation activity) [Thermoplasma volcanium]; T277F (crystal structure of the T277F mutant enzyme in a binary complex with NADP+ and in a ternary complex with D-glucose and nicotinic acid adenine dinucleotide phosphate. The Vmax for the T277F mutant is about 12% of that for the wild-type enzyme) [Thermoplasma volcanium]; T277F (crystallization of the T277F mutant enzyme in a binary complex with NADP and in a ternary complex with D-glucose and nicotinic acid adenine dinucleotide phosphate, mutation reduces the D-glucose oxidation activity, the Vmax for the T277F mutant is about 12% of that for the wild-type enzyme) [Thermoplasma volcanium]; V93N (enhancement of the activity towards D-xylose is not observed, mutation reduces the D-glucose oxidation activity) [Thermoplasma volcanium]; V93N (the Vmax value for D-glucose oxidation by the purified V93N mutant is about 71% of the Vmax value for the wild-type enzyme. Enhancement of the activity towards D-xylose is not observed) [Thermoplasma volcanium]; V93N/D306N (enhancement of the activity towards D-xylose is not observed, mutation reduces the D-glucose oxidation activity) [Thermoplasma volcanium]; V93N/D306N (improvement of the reactivity towards D-xylose can not be achieved, while the mutations reduces the D-glucose oxidation activity) [Thermoplasma volcanium]; V93N/E156Q/K159A/N160D/D306N/E296H (activity is completely abolished) [Thermoplasma volcanium]; V93N/E156Q/K159A/N160D/D306N/E296H (mutation completely abolished the activity of the enzyme) [Thermoplasma volcanium]; V93N/K159A (enhancement of the activity towards D-xylose is not observed, mutation reduces the D-glucose oxidation activity) [Thermoplasma volcanium]; V93N/K159A (improvement of the reactivity towards D-xylose can not be achieved, while the mutations reduces the D-glucose oxidation activity) [Thermoplasma volcanium]; V93N/K159A/N160D (enhancement of the activity towards D-xylose is not observed, mutation reduces the D-glucose oxidation activity) [Thermoplasma volcanium]; V93N/K159A/N160D (improvement of the reactivity towards D-xylose can not be achieved, while the mutations reduces the D-glucose oxidation activity) [Thermoplasma volcanium]
Variants: V93N/N160D (enhancement of the activity towards D-xylose is not observed, mutation reduces the D-glucose oxidation activity) [Thermoplasma volcanium]; V93N/N160D (improvement of the reactivity towards D-xylose can not be achieved, while the mutations reduces the D-glucose oxidation activity) [Thermoplasma volcanium]
Subunits: homotetramer (4 * 42000, SDS-PAGE) [Thermoplasma volcanium]; homotetramer (4 * 41311, calculated from sequence) [Thermoplasma volcanium]; homotetramer (4 * 41311, calculated from amino acid sequence) [Thermoplasma volcanium]
Molecular weight: 41311 Da (4 * 41311, calculated from sequence) [Thermoplasma volcanium]; 42000 Da (4 * 42000, SDS-PAGE) [Thermoplasma volcanium]; 158000 Da (gel filtration) [Thermoplasma volcanium]
pH optimum: 6.5 [Thermoplasma volcanium]
Temperature optimum: 55 °C (assay at) [Thermoplasma volcanium]; 70 °C [Thermoplasma volcanium]
pH stability: 6-9 (60°C, 10 min, stable) [Thermoplasma volcanium]; 6-9 (10 min, at 60°C, no loss of activity) [Thermoplasma volcanium]; 6-9 (the enzyme loses no activity when incubated at pH values between 6.0 and 9.0 for 10 min at 40°C) [Thermoplasma volcanium]
Thermal stability: 40 °C (the enzyme retains more than 90% of its activity after incubation for 10 min at temperatures of up to 40°C) [Thermoplasma volcanium]; 60 °C (10 min, retains more than 90% of its activity) [Thermoplasma volcanium]; 60 °C (10 min, the enzyme retains more than 90% of its activity) [Thermoplasma volcanium]
Crystal structure: crystal structures of substrate/cofactor-free tvGlcDH and of a tvGlcDH T277F mutant in a binary complex with NADP and in a ternary complex with D-glucose and nicotinic acid adenine dinucleotide phosphate, an NADP analogue, are determined at resolutions of 2.6, 2.25 and 2.33 A [Thermoplasma volcanium]; in a binary complex with NADP+ and in a ternary complex with D-glucose and nicotinic acid adenine dinucleotide phosphate, sitting drop vapor diffusion method, using 30% (w/v) 1,2-propanediol, 20% (w/v) polyethylene glycol 400 (PEG 400), 0.1 M HEPES pH 7.5 [Thermoplasma volcanium]; ultrafiltration, sitting-drop vapour-diffusion method, crystal structures of substrate/cofactor-free enzyme and of a T277F mutant enzyme in a binary complex with NADP+ and in a ternary complex with D-glucose and nicotinic acid adenine dinucleotide phosphate, an NADP+ analogue, are determined at resolutions of 2.6, 2.25 and 2.33 A, respectively [Thermoplasma volcanium]
Cloning: expressed in Escherichia coli BL21(DE3) cells [Thermoplasma volcanium]; expression in Escherichia coli [Thermoplasma volcanium]
Purification: nickel-charged chelating Sepharose column chromatography and Superdex 200 gel filtration [Thermoplasma volcanium]
Names used: GlcDH [Thermoplasma volcanium]; TvGlcD [Thermoplasma volcanium]